Ligand: Lect2
Organism: Mus musculus
Protein name: Leukocyte cell-derived chemotaxin-2

Receptors in cell-cell communication lists:
1. Tie1 (Tyrosine-protein kinase receptor Tie-1): listed by ConnectomeDB2025; inferred from the human pair; PMID 31474362